Elloramycin biosynthetic gene cluster (DoBISCUIT) (part 1 of 2)

Organism: Streptomyces olivaceus; strain Tü2353

Genes, in cluster order
- Ello_00010 (Ello_00010, AM900040 3-404, +): 
- Ello_00020 (Ello_00020, AM900040 414-1085, +): 
  note: ORF2
  PMID 18310024: Biosynthesis of elloramycin in Streptomyces olivaceus requires glycosylation by enzymes encoded outside the aglycon cluster. (Microbiology. , 2008) Curator's comment: ORF2を含む上流3ORFs、下流5ORFsは、配列解析、遺伝子構成に基づき、elloramycin clusterには含まれないと示唆されている。
- Ello_00030 (Ello_00030, AM900040 1169-1720, +): 
  note: ORF3
  PMID 18310024: Biosynthesis of elloramycin in Streptomyces olivaceus requires glycosylation by enzymes encoded outside the aglycon cluster. (Microbiology. , 2008) Curator's comment: ORF3を含む上流3ORFs、下流5ORFsは、配列解析、遺伝子構成に基づき、elloramycin clusterには含まれないと示唆されている。
- elmD (Ello_00040, AM900040 1881-2807, +): putative methyltransferase. 3.2 modification methylation; EC 2.1.1.-
  PMID 18310024: Biosynthesis of elloramycin in Streptomyces olivaceus requires glycosylation by enzymes encoded outside the aglycon cluster. (Microbiology. , 2008) Curator's comment: elloramycin clusterの同定論文。 elmDについては配列解析のみ。 elmD: C12a O-methyltransferase elloramycin生合成での最終ステップであろうC12aでのmethoxy基形成を担うと提唱されている。 Family/Domain FD IPR007213, IPR011610 Curator's comment: [IPR007213] Leucine carboxyl methyltransferase (Family) [IPR011610] S-adenosyl-L-methionine-dependent methyltransferase, putative (Family) function; methyltransferase activity
- elmE (Ello_00050, AM900040 3099-4658, +): putative drug resistance transporter. 4.3 transport
  PMID 18310024: Biosynthesis of elloramycin in Streptomyces olivaceus requires glycosylation by enzymes encoded outside the aglycon cluster. (Microbiology. , 2008) Curator's comment: elloramycin clusterの同定論文。 elmEについては配列解析のみ。 elmE: Elloramycin permease elloramycinの分泌を担うmembrane transporterをコードすると提唱している。 Related Reference ACC Q0R4N5 NITE Chth_00190 PmId PMID 7916693: The pur8 gene from the pur cluster of Streptomyces alboniger encodes a highly hydrophobic polypeptide which confers resistance to puromycin. (Eur J Biochem. , 1993) Curator's comment: Blast list外、id32.84%, 1e-41 Streptomyces alboniger_pur8 Puromycin resistance protein pur8 puromycin合成clusterからpuromycin-resistance gene_pur8を分離、Streptomyces lividansで発現させ、抗生物質抵抗性を検討。puromycinに高く特異的。 TMSs予測は14。上流ORFは逆向きで、resistanceに関与しない。
- elmF (Ello_00060, AM900040 4676-5875, +): hypothetical protein. 5.4 hypothetical protein
  PMID 18310024: Biosynthesis of elloramycin in Streptomyces olivaceus requires glycosylation by enzymes encoded outside the aglycon cluster. (Microbiology. , 2008) Curator's comment: elloramycin clusterの同定論文。 elmFについては配列解析のみ。 elmF: Unknown N-methyltransferases、特に翻訳機能と関連したものと類似あり。 elloramycin生合成にそのようなタイプのmethyltransferaseは必要とされないため機能提唱不可能。
- elmG (Ello_00070, AM900040 6162-7781, +): hydroxylase. C-4 C-4a C-12a; 3.1 modification hydroxylation
  PMID 11325225: Cloning, sequencing, and heterologous expression of the elmGHIJ genes involved in the biosynthesis of the polyketide antibiotic elloramycin from Streptomyces olivaceus Tu2353. (J Nat Prod. , 2001) PMID 18310024: Biosynthesis of elloramycin in Streptomyces olivaceus requires glycosylation by enzymes encoded outside the aglycon cluster. (Microbiology. , 2008) Curator's comment: [PMID:11325225](2001) Elloramycin A産生に関連するcosmid clone 16F4からの遺伝子同定、配列解析とその遺伝子の異種性発現。 ElmG: tetracenomycin B2 oxygenase elloramycinのaglycon 8-demethyltetracenomycin C (8-DMTC)は、tetracenomycin Cと8-OH基が違うだけ。よってElmGは、tetracenomycin(Tcm) B2 → 8-DMTCへの変換を担うと提唱されている。 この反応は、C-4, C-4a, C-12aでのtriple hydroxylation. ElmGの基質として提唱されているTcmB2は入手不可能なので、ElmG酵素活性測定の基質にはTcmA2を使用。S.lividansで過剰発現、精製されたElmGは、TcmA2を同じ場所でtriple hydroxylationしたTcmCへと変換することをHPLC測定にて確認している。NADP or NADPHをelectron donorとして利用し、O2分子を必要とする。 8-DMTCがelloramycin aglyconeであることが確認されていることからTcmB2が直接triple hydroxylationされると判断し、基質名をTcmB2としている。 --- [PMID:18310024](2008) elloramycin clusterの同定論文。 elmGに関しては上記論文をRefとして引用。 elmG: TcmB2 oxygenase Related Reference ACC P39888 PmId PMID 8509339: ( , ) Curator's comment: tcmP and tcmGの配列解析、異種性発現。 tcmGはtetracenomycin (TCM) A2のpositions C-4, C-4a, C-12aでのhydroxylationを担い、TCM Cを形成する。
- elmH (Ello_00080, AM900040 7813-8142, +): C-5 monooxygenase. 3.3 modification reduction
  PMID 11325225: Cloning, sequencing, and heterologous expression of the elmGHIJ genes involved in the biosynthesis of the polyketide antibiotic elloramycin from Streptomyces olivaceus Tu2353. (J Nat Prod. , 2001) PMID 18310024: Biosynthesis of elloramycin in Streptomyces olivaceus requires glycosylation by enzymes encoded outside the aglycon cluster. (Microbiology. , 2008) Curator's comment: [PMID:11325225](2001) Elloramycin A産生に関連するcosmid clone 16F4からの遺伝子同定、配列解析とその遺伝子の異種性発現。 ElmH: tetracenomycin F1 monooxygenase E.coliでelmHを過剰発現、ElmH精製、活性確認。 tetracenomycin(Tcm) F1 → Tcm D3へのC-5 oxidation(quinone形成)を、TLCで基質変換をみることにより確認。 --- [PMID:18310024](2008) elloramycin clusterの同定論文。 elmHに関しては上記論文をRefとして引用。 elmH: TcmF1 monooxygenase
- elmI (Ello_00090, AM900040 8139-8459, +): cyclase/dehydratase. 4th ring; 3.4 other modification
  PMID 18310024: Biosynthesis of elloramycin in Streptomyces olivaceus requires glycosylation by enzymes encoded outside the aglycon cluster. (Microbiology. , 2008) Curator's comment: elloramycin clusterの同定論文。 elmNI については配列解析のみ。 elmI : TcmF2 cyclase cyclases ElmI (4th ring), ElmJ(3rd ring)とmonooxygenase ElmHの作用により、tetracyclic生合成中間体tetracenomycin D3が生成されるだろうと述べている。 Related Reference ACC Q9L4X9 PmId PMID 11325225: Cloning, sequencing, and heterologous expression of the elmGHIJ genes involved in the biosynthesis of the polyketide antibiotic elloramycin from Streptomyces olivaceus Tu2353. (J Nat Prod. , 2001) Curator's comment: A8KQW5と比べてN末が10aa長いだけで配列は100%一致。 alignmentの様子からこちらの配列のほうが適切と思われる。 --- [PMID: 11325225](2001) Elloramycin A産生に関連するcosmid clone 16F4からelmGHIJを同定。 E.coli or S.lividansでelmGHI genesを異種性発現して特徴づけ。 ElmG はtetracenomycin B2 oxygenase ElmH はtetracenomycin F1 monooxygenase ElmI はtetracenomycin F2 cyclase として確立した。 elmI をE.coliで過剰発現、精製、確認。 tetracenomycin(Tcm) F2の分子内aldol縮合の触媒において活性あり(pH8.5)。 この反応でmajorなTcm F1とminorな9-decarboxyl-TcmF1が得られた。 ACC P39890 PmId PMID 8218177: ( , ) Curator's comment: Blast 3rd, id72%, 2e-38 Streptomyces glaucescens_tcmI Tetracenomycin polyketide synthesis protein tcmI abstract: Tetracenomycin (Tcm) F2 cyclaseはtcmI にコードされる。 gel-filtration chromatographyより、溶液中でhomotrimer形成と判明。 pH8.0以上で、TcmI はanthrone Tcm F2 → naphthacenone Tcm F1への環化を触媒。 これは4つある環の最後の1つのみの環化。 Km of 121 +/- 18.2 microM and Vmax of 704 +/- 62.3 nmol.min-1.mg-1 pH6.5以下では、Tcm F2 → 9-d
- elmJ (Ello_00100, AM900040 8471-8902, +): putative oxidoreductase. 3.3 modification reduction
  PMID 11325225: Cloning, sequencing, and heterologous expression of the elmGHIJ genes involved in the biosynthesis of the polyketide antibiotic elloramycin from Streptomyces olivaceus Tu2353. (J Nat Prod. , 2001) PMID 18310024: Biosynthesis of elloramycin in Streptomyces olivaceus requires glycosylation by enzymes encoded outside the aglycon cluster. (Microbiology. , 2008) Curator's comment: [PMID: 11325225](2001) Elloramycin A産生に関連するcosmid clone 16F4からのelmGHIJを同定。 elmJに関しては配列解析のみ。 ElmJは機能が謎なままであるTcmJ, SchB, WhiE-ORFII, CurCに似ている。 他の報告で、S. glaucescensでのtetracenomycin C産生にTcmJは必須ではないが、深く影響しうることが示されている。また、TcmJは構成的タンパクの中で相互作用を促進することによりtetracenomycin PKS多タンパク質複合体の最適活性を供給しうるという推測が導かれている。 高いAA配列保存性に基づき、ElmJに同じ役割が提唱される。それはElmJがelloramycin PKSとの相互作用によりelloramycin Aの産生を拡大しうるというもの。 --- [PMID: 18310024](2008) elloramycin clusterの同定論文。 elmJについては配列解析のみ。 elmJ: Third ring cyclase cyclases ElmI (4th ring), ElmJ(3rd ring) と monooxygenase ElmHの作用により、tetracyclic生合成中間体tetracenomycin D3が生成されるだろうと述べている。 Related Reference ACC P16558 PmId PMID 8244926: The tcmVI region of the tetracenomycin C biosynthetic gene cluster of Streptomyces glaucescens encodes the tetracenomycin F1 monooxygenase, tetracenomycin F2 cyclase, and, most likely, a second cyclase. (J Bacteriol. , 1993) PMID 8248801: Enzymatic synthesis of a bacterial polyketide from acetyl and malonyl coenzyme A. (Science. , 1993) PMID 9609708: Reconstitution of the iterative type II polyketide synthase for tetracenomycin F2 biosynthesis. (Bioche
- elmK (Ello_00110, AM900040 8899-10170, +): polyketide synthase beta-ketoacyl synthase subunit. type II PKS; 1.1 PKS
  domain order (lower case is inactive): KS
  PMID 18310024: Biosynthesis of elloramycin in Streptomyces olivaceus requires glycosylation by enzymes encoded outside the aglycon cluster. (Microbiology. , 2008) Curator's comment: elloramycin clusterの同定論文。 elmKについては配列解析のみ。 elmK: Ketoacyl synthase alpha elmK, elmL, elmMがコードするタンパクはtetracenomycin C minimal PKSに似ており、decaketide形成を担うだろうと述べている。 Related Reference ACC Q54495 NITE Nogl_00370 PmId PMID 8668120: A gene cluster involved in nogalamycin biosynthesis from Streptomyces nogalater: sequence analysis and complementation of early-block mutations in the anthracycline pathway. (Mol Gen Genet. , 1996) Curator's comment: Blast 3rd, id72%, 1e-166 Streptomyces nogalater_snoa1 Snoa1 [DoBISCUIT]polyketide synthase beta-ketoacyl synthase subunit S. nogalaterのanthracycline生合成gene clusterを解析。 11kb領域に11ORFs(snoEDCBA123XYZ)が同定されている。 sno1: KS, AT aclacinomycin生合成がブロックされたS.galilaeus mutantsの相補によりminimal PKSを確認している。 ACC Q54173 NITE Urd_00120 PmId PMID 7592377: Cloning and characterization of a polyketide synthase gene from Streptomyces fradiae Tu2717, which carries the genes for biosynthesis of the angucycline antibiotic urdamycin A and a gene probably involved in its oxygenation. (J Bacteriol. , 1995) Curator's comment: Blast 6th, id69%, 1e-161 Streptomyces fradiae_urdA Putative ketoacyl synthase urdEFABCDを含むcosmid purd8をS.lividans TK24へ導入すると、urdamycin抵抗性を獲得。 urdamycin産生株S.fradiae Tu2717染色体から、urdE-C末+urdFABを含むfragment g領域を削除するとurdamycin産生不可。 AA配列解析で、UrdAはPKS gene clustersのbeta-ketoacyl syntha
- elmL (Ello_00120, AM900040 10167-11402, +): polyketide synthase chain length factor subunit. type II PKS; 1.1 PKS
  domain order (lower case is inactive): CLF
  PMID 18310024: Biosynthesis of elloramycin in Streptomyces olivaceus requires glycosylation by enzymes encoded outside the aglycon cluster. (Microbiology. , 2008) Curator's comment: elloramycin clusterの同定論文。 elmLについては配列解析のみ。 elmL: Ketoacyl synthase beta elmK, elmL, elmMがコードするタンパクはtetracenomycin C minimal PKSに似ており、decaketide形成を担うだろうと述べている。 Related Reference ACC Q54174 NITE Urd_00130 PmId PMID 7592377: Cloning and characterization of a polyketide synthase gene from Streptomyces fradiae Tu2717, which carries the genes for biosynthesis of the angucycline antibiotic urdamycin A and a gene probably involved in its oxygenation. (J Bacteriol. , 1995) Curator's comment: Blast 5th, id62%, 1e-127 Streptomyces fradiae_urdB Putative chain length determinant urdEFABCDを含むcosmid purd8をS.lividans TK24へ導入すると、urdamycin抵抗性を獲得。 urdamycin産生株S.fradiae Tu2717染色体から、urdE-C末+urdFABを含むfragment g領域を削除するとurdamycin産生不可。 AA配列解析で、UrdBは芳香族PKS gene clustersのCLFに似ている。 UrdAとUrdBはid36%で似ているが、UrdBはactive site cysteineを持っていない。 TcmK ketoacyl synthase or TcmL chain length factorのどちらかを障害してtetracenomycin C非産生にしたStreptomyces glaucescensのmutantで、urdFABを異種性発現したらどちらのmutantも相補され、tetracenomycin Cを産生できた。 ACC Q56164 NITE Jado_00090 PmId PMID 7881555: Cloning and characterization of polyketide synthase genes for jadomycin B biosynthesis in Streptomyces venezuelae ISP5230. (Microbiology. , 1994) PMID 9224566: Iterative type II polyketide synthases, cyclases and ketoreductases exhibit context-dependent behavior in the biosynthesi
- elmM (Ello_00130, AM900040 11429-11680, +): polyketide synthase acyl carrier protein subunit. type II PKS; 1.1 PKS
  domain order (lower case is inactive): ACP
  PMID 18310024: Biosynthesis of elloramycin in Streptomyces olivaceus requires glycosylation by enzymes encoded outside the aglycon cluster. (Microbiology. , 2008) Curator's comment: elloramycin clusterの同定論文。 elmMについては配列解析のみ。 elmM: Acyl carrier protein elmK, elmL, elmMがコードするタンパクはtetracenomycin C minimal PKSに似ており、decaketide形成を担うだろうと述べている。 Related Reference ACC P12884 PmId PMID 1592832: Purification and characterization of the acyl carrier protein of the Streptomyces glaucescens tetracenomycin C polyketide synthase. (J Bacteriol. , 1992) Curator's comment: Blast 2nd, id60%, 3e-15 Streptomyces glaucescens_tcmM Tetracenomycin C polyketide synthase acyl carrier protein tcmMをStreptomyces glaucescens and Escherichia coliで発現。 S.glaucescensではholo-ACP, E.coliではapo-ACPが精製された。 精製されたholo-ACPはmalonyl CoA:ACP transacylase assayで活性あり。 beta-alanineで標識して4'-phosphopantetheine prosthetic groupが含まれることを確認。
- elmNI (Ello_00140, AM900040 11677-12135, +): putative cyclase/dehydratase. 1st and 2nd ring unreduced polyketide; 3.4 other modification
  PMID 18310024: Biosynthesis of elloramycin in Streptomyces olivaceus requires glycosylation by enzymes encoded outside the aglycon cluster. (Microbiology. , 2008) Curator's comment: elloramycin clusterの同定論文。 elmNIについては配列解析のみ。 elmNI: Aromatase TcmNと似ていることから、aromatase ElmNIは最初の2つのringの環化を担うだろうと述べている。 Related Reference ACC P16559 PmId PMID 1548230: Nucleotide sequence of the tcmII-tcmIV region of the tetracenomycin C biosynthetic gene cluster of Streptomyces glaucescens and evidence that the tcmN gene encodes a multifunctional cyclase-dehydratase-O-methyl transferase. (J Bacteriol. , 1992) PMID 8692863: Deciphering the mechanism for the assembly of aromatic polyketides by a bacterial polyketide synthase. (Proc Natl Acad Sci U S A. , 1996) PMID 9195917: Domain analysis of the molecular recognition features of aromatic polyketide synthase subunits. (J Biol Chem. , 1997) PMID 18388203: Crystal structure and functional analysis of tetracenomycin ARO/CYC: implications for cyclization specificity of aromatic polyketides. (Proc Natl Acad Sci U S A. , 2008) Curator's comment: Blast 2nd, id57%, 2e-44, N-term部分hit[5-145/494aa] Streptomyces glaucescens_tcmN Multifunctional cyclase-dehydratase-3-O-methyl transferase tcmN -- [PMID: 1548230](1992) S.glaucescens由来の抗生剤tetracenomycin C (Tcm C)合成に関わる遺伝子の一つ、tcmNに関する実験論文。 Tcm C のC-3およびC-8 O-methylationをブロックするmutantでは、tcmNおよびtcmOが欠損。 DNAシークエンス解析やrecombinantタンパク(MBPとのfusionタンパク)の発現解析、相補試験などを行っている。 PKS genesとtcmN-N末domain(1-177)をplasmidに組み込み、産物解析をしている